alpha-pinene (part 1 of 25)
Homo sapiens, Comparative Toxicogenomics Database, MeSH C005451

Alpha-pinene results in increased activity of protein:
- AHR (PMID 29191726)

Interactions in context:
- [Acrolein co-treated with methacrylaldehyde co-treated with alpha-pinene co-treated with Ozone] results in increased oxidation of AAAS mRNA (PMID 32699268)
- [Air Pollutants results in increased abundance of [Acrolein co-treated with methacrylaldehyde co-treated with alpha-pinene co-treated with Ozone]] which results in increased oxidation of AAAS mRNA (PMID 32699268)
- [Acrolein co-treated with methacrylaldehyde co-treated with alpha-pinene co-treated with Ozone] affects the expression of AASDH mRNA (PMID 32699268)
- [Air Pollutants results in increased abundance of [Acrolein co-treated with methacrylaldehyde co-treated with alpha-pinene co-treated with Ozone]] which affects the expression of AASDH mRNA (PMID 32699268)
- [Acrolein co-treated with methacrylaldehyde co-treated with alpha-pinene co-treated with Ozone] results in increased oxidation of ABCA5 mRNA (PMID 32699268)
- [Air Pollutants results in increased abundance of [Acrolein co-treated with methacrylaldehyde co-treated with alpha-pinene co-treated with Ozone]] which results in increased oxidation of ABCA5 mRNA (PMID 32699268)
- [Acrolein co-treated with methacrylaldehyde co-treated with alpha-pinene co-treated with Ozone] results in increased expression of and results in increased oxidation of ABCC3 mRNA (PMID 32699268)
- [Air Pollutants results in increased abundance of [Acrolein co-treated with methacrylaldehyde co-treated with alpha-pinene co-treated with Ozone]] which results in increased expression of and results in increased oxidation of ABCC3 mRNA (PMID 32699268)
- [Acrolein co-treated with methacrylaldehyde co-treated with alpha-pinene co-treated with Ozone] affects the expression of ABCC4 mRNA (PMID 32699268)
- [Air Pollutants results in increased abundance of [Acrolein co-treated with methacrylaldehyde co-treated with alpha-pinene co-treated with Ozone]] which affects the expression of ABCC4 mRNA (PMID 32699268)
- [Acrolein co-treated with methacrylaldehyde co-treated with alpha-pinene co-treated with Ozone] results in increased oxidation of ABCE1 mRNA (PMID 32699268)
- [Air Pollutants results in increased abundance of [Acrolein co-treated with methacrylaldehyde co-treated with alpha-pinene co-treated with Ozone]] which results in increased oxidation of ABCE1 mRNA (PMID 32699268)
- [Acrolein co-treated with methacrylaldehyde co-treated with alpha-pinene co-treated with Ozone] results in increased oxidation of ABHD12 mRNA (PMID 32699268)
- [Air Pollutants results in increased abundance of [Acrolein co-treated with methacrylaldehyde co-treated with alpha-pinene co-treated with Ozone]] which results in increased oxidation of ABHD12 mRNA (PMID 32699268)
- [Acrolein co-treated with methacrylaldehyde co-treated with alpha-pinene co-treated with Ozone] results in increased oxidation of ABHD16A mRNA (PMID 32699268)
- [Air Pollutants results in increased abundance of [Acrolein co-treated with methacrylaldehyde co-treated with alpha-pinene co-treated with Ozone]] which results in increased oxidation of ABHD16A mRNA (PMID 32699268)
- [Acrolein co-treated with methacrylaldehyde co-treated with alpha-pinene co-treated with Ozone] results in increased oxidation of ABI1 mRNA (PMID 32699268)
- [Air Pollutants results in increased abundance of [Acrolein co-treated with methacrylaldehyde co-treated with alpha-pinene co-treated with Ozone]] which results in increased oxidation of ABI1 mRNA (PMID 32699268)
- [Acrolein co-treated with methacrylaldehyde co-treated with alpha-pinene co-treated with Ozone] results in decreased expression of ABL2 mRNA (PMID 32699268)
- [Air Pollutants results in increased abundance of [Acrolein co-treated with methacrylaldehyde co-treated with alpha-pinene co-treated with Ozone]] which results in decreased expression of ABL2 mRNA (PMID 32699268)
- [Acrolein co-treated with methacrylaldehyde co-treated with alpha-pinene co-treated with Ozone] results in decreased expression of and results in increased oxidation of ABLIM1 mRNA (PMID 32699268)
- [Air Pollutants results in increased abundance of [Acrolein co-treated with methacrylaldehyde co-treated with alpha-pinene co-treated with Ozone]] which results in decreased expression of and results in increased oxidation of ABLIM1 mRNA (PMID 32699268)
- [Acrolein co-treated with methacrylaldehyde co-treated with alpha-pinene co-treated with Ozone] results in decreased expression of and results in increased oxidation of ACACA mRNA (PMID 32699268)
- [Air Pollutants results in increased abundance of [Acrolein co-treated with methacrylaldehyde co-treated with alpha-pinene co-treated with Ozone]] which results in decreased expression of and results in increased oxidation of ACACA mRNA (PMID 32699268)
- [Acrolein co-treated with methacrylaldehyde co-treated with alpha-pinene co-treated with Ozone] results in increased expression of and results in increased oxidation of ACAD11 mRNA (PMID 32699268)
- [Air Pollutants results in increased abundance of [Acrolein co-treated with methacrylaldehyde co-treated with alpha-pinene co-treated with Ozone]] which results in increased expression of and results in increased oxidation of ACAD11 mRNA (PMID 32699268)
- [Acrolein co-treated with methacrylaldehyde co-treated with alpha-pinene co-treated with Ozone] results in increased expression of ACKR1 mRNA (PMID 32699268)
- [Air Pollutants results in increased abundance of [Acrolein co-treated with methacrylaldehyde co-treated with alpha-pinene co-treated with Ozone]] which results in increased expression of ACKR1 mRNA (PMID 32699268)
- [Acrolein co-treated with methacrylaldehyde co-treated with alpha-pinene co-treated with Ozone] results in increased expression of ACO1 mRNA (PMID 32699268)
- [Air Pollutants results in increased abundance of [Acrolein co-treated with methacrylaldehyde co-treated with alpha-pinene co-treated with Ozone]] which results in increased expression of ACO1 mRNA (PMID 32699268)
- [Acrolein co-treated with methacrylaldehyde co-treated with alpha-pinene co-treated with Ozone] results in decreased expression of ACSL3 mRNA (PMID 32699268)
- [Air Pollutants results in increased abundance of [Acrolein co-treated with methacrylaldehyde co-treated with alpha-pinene co-treated with Ozone]] which results in decreased expression of ACSL3 mRNA (PMID 32699268)
- [Acrolein co-treated with methacrylaldehyde co-treated with alpha-pinene co-treated with Ozone] results in decreased expression of and results in increased oxidation of ACSS2 mRNA (PMID 32699268)
- [Air Pollutants results in increased abundance of [Acrolein co-treated with methacrylaldehyde co-treated with alpha-pinene co-treated with Ozone]] which results in decreased expression of and results in increased oxidation of ACSS2 mRNA (PMID 32699268)
- [Acrolein co-treated with methacrylaldehyde co-treated with alpha-pinene co-treated with Ozone] results in increased expression of and results in increased oxidation of ACTB mRNA (PMID 32699268)
- [Air Pollutants results in increased abundance of [Acrolein co-treated with methacrylaldehyde co-treated with alpha-pinene co-treated with Ozone]] which results in increased expression of and results in increased oxidation of ACTB mRNA (PMID 32699268)
- [Acrolein co-treated with methacrylaldehyde co-treated with alpha-pinene co-treated with Ozone] results in decreased expression of ACTG1 mRNA (PMID 32699268)
- [Air Pollutants results in increased abundance of [Acrolein co-treated with methacrylaldehyde co-treated with alpha-pinene co-treated with Ozone]] which results in decreased expression of ACTG1 mRNA (PMID 32699268)
- [Acrolein co-treated with methacrylaldehyde co-treated with alpha-pinene co-treated with Ozone] results in decreased expression of ACTN1 mRNA (PMID 32699268)
- [Air Pollutants results in increased abundance of [Acrolein co-treated with methacrylaldehyde co-treated with alpha-pinene co-treated with Ozone]] which results in decreased expression of ACTN1 mRNA (PMID 32699268)
- [Acrolein co-treated with methacrylaldehyde co-treated with alpha-pinene co-treated with Ozone] results in increased oxidation of ACTR3 mRNA (PMID 32699268)
- [Air Pollutants results in increased abundance of [Acrolein co-treated with methacrylaldehyde co-treated with alpha-pinene co-treated with Ozone]] which results in increased oxidation of ACTR3 mRNA (PMID 32699268)
- [Acrolein co-treated with methacrylaldehyde co-treated with alpha-pinene co-treated with Ozone] results in increased oxidation of ACTR8 mRNA (PMID 32699268)
- [Air Pollutants results in increased abundance of [Acrolein co-treated with methacrylaldehyde co-treated with alpha-pinene co-treated with Ozone]] which results in increased oxidation of ACTR8 mRNA (PMID 32699268)
- [Acrolein co-treated with methacrylaldehyde co-treated with alpha-pinene co-treated with Ozone] results in increased oxidation of ADAM15 mRNA (PMID 32699268)
- [Air Pollutants results in increased abundance of [Acrolein co-treated with methacrylaldehyde co-treated with alpha-pinene co-treated with Ozone]] which results in increased oxidation of ADAM15 mRNA (PMID 32699268)
- [Acrolein co-treated with methacrylaldehyde co-treated with alpha-pinene co-treated with Ozone] results in increased oxidation of ADAM17 mRNA (PMID 32699268)
- [Air Pollutants results in increased abundance of [Acrolein co-treated with methacrylaldehyde co-treated with alpha-pinene co-treated with Ozone]] which results in increased oxidation of ADAM17 mRNA (PMID 32699268)
- [Acrolein co-treated with methacrylaldehyde co-treated with alpha-pinene co-treated with Ozone] results in increased expression of and results in increased oxidation of ADAR mRNA (PMID 32699268)
- [Air Pollutants results in increased abundance of [Acrolein co-treated with methacrylaldehyde co-treated with alpha-pinene co-treated with Ozone]] which results in increased expression of and results in increased oxidation of ADAR mRNA (PMID 32699268)
- [Acrolein co-treated with methacrylaldehyde co-treated with alpha-pinene co-treated with Ozone] results in increased oxidation of ADCY3 mRNA (PMID 32699268)
- [Air Pollutants results in increased abundance of [Acrolein co-treated with methacrylaldehyde co-treated with alpha-pinene co-treated with Ozone]] which results in increased oxidation of ADCY3 mRNA (PMID 32699268)
- [Acrolein co-treated with methacrylaldehyde co-treated with alpha-pinene co-treated with Ozone] results in decreased expression of ADCY7 mRNA (PMID 32699268)
- [Air Pollutants results in increased abundance of [Acrolein co-treated with methacrylaldehyde co-treated with alpha-pinene co-treated with Ozone]] which results in decreased expression of ADCY7 mRNA (PMID 32699268)
- [Acrolein co-treated with methacrylaldehyde co-treated with alpha-pinene co-treated with Ozone] results in decreased expression of and results in increased oxidation of ADD1 mRNA (PMID 32699268)
- [Air Pollutants results in increased abundance of [Acrolein co-treated with methacrylaldehyde co-treated with alpha-pinene co-treated with Ozone]] which results in decreased expression of and results in increased oxidation of ADD1 mRNA (PMID 32699268)
- [Acrolein co-treated with methacrylaldehyde co-treated with alpha-pinene co-treated with Ozone] results in decreased expression of and results in increased oxidation of ADGRG1 mRNA (PMID 32699268)
- [Air Pollutants results in increased abundance of [Acrolein co-treated with methacrylaldehyde co-treated with alpha-pinene co-treated with Ozone]] which results in decreased expression of and results in increased oxidation of ADGRG1 mRNA (PMID 32699268)
- [Acrolein co-treated with methacrylaldehyde co-treated with alpha-pinene co-treated with Ozone] results in decreased expression of ADM mRNA (PMID 32699268)
- [Air Pollutants results in increased abundance of [Acrolein co-treated with methacrylaldehyde co-treated with alpha-pinene co-treated with Ozone]] which results in decreased expression of ADM mRNA (PMID 32699268)
- [Acrolein co-treated with methacrylaldehyde co-treated with alpha-pinene co-treated with Ozone] results in increased oxidation of ADNP mRNA (PMID 32699268)
- [Air Pollutants results in increased abundance of [Acrolein co-treated with methacrylaldehyde co-treated with alpha-pinene co-treated with Ozone]] which results in increased oxidation of ADNP mRNA (PMID 32699268)
- [Acrolein co-treated with methacrylaldehyde co-treated with alpha-pinene co-treated with Ozone] results in increased oxidation of ADPGK mRNA (PMID 32699268)
- [Air Pollutants results in increased abundance of [Acrolein co-treated with methacrylaldehyde co-treated with alpha-pinene co-treated with Ozone]] which results in increased oxidation of ADPGK mRNA (PMID 32699268)
- [Acrolein co-treated with methacrylaldehyde co-treated with alpha-pinene co-treated with Ozone] results in increased oxidation of AEN mRNA (PMID 32699268)
- [Air Pollutants results in increased abundance of [Acrolein co-treated with methacrylaldehyde co-treated with alpha-pinene co-treated with Ozone]] which results in increased oxidation of AEN mRNA (PMID 32699268)
- [Acrolein co-treated with methacrylaldehyde co-treated with alpha-pinene co-treated with Ozone] results in increased oxidation of AFDN mRNA (PMID 32699268)
- [Air Pollutants results in increased abundance of [Acrolein co-treated with methacrylaldehyde co-treated with alpha-pinene co-treated with Ozone]] which results in increased oxidation of AFDN mRNA (PMID 32699268)
- [Acrolein co-treated with methacrylaldehyde co-treated with alpha-pinene co-treated with Ozone] results in increased oxidation of AFF1 mRNA (PMID 32699268)
- [Air Pollutants results in increased abundance of [Acrolein co-treated with methacrylaldehyde co-treated with alpha-pinene co-treated with Ozone]] which results in increased oxidation of AFF1 mRNA (PMID 32699268)
- [Acrolein co-treated with methacrylaldehyde co-treated with alpha-pinene co-treated with Ozone] results in increased oxidation of AFF4 mRNA (PMID 32699268)
- [Air Pollutants results in increased abundance of [Acrolein co-treated with methacrylaldehyde co-treated with alpha-pinene co-treated with Ozone]] which results in increased oxidation of AFF4 mRNA (PMID 32699268)
- [Acrolein co-treated with methacrylaldehyde co-treated with alpha-pinene co-treated with Ozone] results in increased oxidation of AGBL5 mRNA (PMID 32699268)
- [Air Pollutants results in increased abundance of [Acrolein co-treated with methacrylaldehyde co-treated with alpha-pinene co-treated with Ozone]] which results in increased oxidation of AGBL5 mRNA (PMID 32699268)
- [Acrolein co-treated with methacrylaldehyde co-treated with alpha-pinene co-treated with Ozone] results in decreased expression of AGL mRNA (PMID 32699268)
- [Air Pollutants results in increased abundance of [Acrolein co-treated with methacrylaldehyde co-treated with alpha-pinene co-treated with Ozone]] which results in decreased expression of AGL mRNA (PMID 32699268)
- [Acrolein co-treated with methacrylaldehyde co-treated with alpha-pinene co-treated with Ozone] results in decreased expression of AGO2 mRNA (PMID 32699268)
- [Air Pollutants results in increased abundance of [Acrolein co-treated with methacrylaldehyde co-treated with alpha-pinene co-treated with Ozone]] which results in decreased expression of AGO2 mRNA (PMID 32699268)
- [Acrolein co-treated with methacrylaldehyde co-treated with alpha-pinene co-treated with Ozone] results in decreased expression of AGPAT3 mRNA (PMID 32699268)
- [Air Pollutants results in increased abundance of [Acrolein co-treated with methacrylaldehyde co-treated with alpha-pinene co-treated with Ozone]] which results in decreased expression of AGPAT3 mRNA (PMID 32699268)
- [Acrolein co-treated with methacrylaldehyde co-treated with alpha-pinene co-treated with Ozone] results in increased oxidation of AGRN mRNA (PMID 32699268)
- [Air Pollutants results in increased abundance of [Acrolein co-treated with methacrylaldehyde co-treated with alpha-pinene co-treated with Ozone]] which results in increased oxidation of AGRN mRNA (PMID 32699268)
- [Acrolein co-treated with methacrylaldehyde co-treated with alpha-pinene co-treated with Ozone] results in decreased expression of AHCTF1 mRNA (PMID 32699268)
- [Air Pollutants results in increased abundance of [Acrolein co-treated with methacrylaldehyde co-treated with alpha-pinene co-treated with Ozone]] which results in decreased expression of AHCTF1 mRNA (PMID 32699268)
- [Acrolein co-treated with methacrylaldehyde co-treated with alpha-pinene co-treated with Ozone] results in decreased expression of AHNAK mRNA (PMID 32699268)
- [Air Pollutants results in increased abundance of [Acrolein co-treated with methacrylaldehyde co-treated with alpha-pinene co-treated with Ozone]] which results in decreased expression of AHNAK mRNA (PMID 32699268)
- [Acrolein co-treated with methacrylaldehyde co-treated with alpha-pinene co-treated with Ozone] results in decreased expression of AHNAK2 mRNA (PMID 32699268)
- [Air Pollutants results in increased abundance of [Acrolein co-treated with methacrylaldehyde co-treated with alpha-pinene co-treated with Ozone]] which results in decreased expression of AHNAK2 mRNA (PMID 32699268)
- [Acrolein co-treated with methacrylaldehyde co-treated with alpha-pinene co-treated with Ozone] results in increased oxidation of AIFM1 mRNA (PMID 32699268)
- [Air Pollutants results in increased abundance of [Acrolein co-treated with methacrylaldehyde co-treated with alpha-pinene co-treated with Ozone]] which results in increased oxidation of AIFM1 mRNA (PMID 32699268)
- [Acrolein co-treated with methacrylaldehyde co-treated with alpha-pinene co-treated with Ozone] results in decreased expression of and results in increased oxidation of AIRIM mRNA (PMID 32699268)
- [Air Pollutants results in increased abundance of [Acrolein co-treated with methacrylaldehyde co-treated with alpha-pinene co-treated with Ozone]] which results in decreased expression of and results in increased oxidation of AIRIM mRNA (PMID 32699268)
- [Acrolein co-treated with methacrylaldehyde co-treated with alpha-pinene co-treated with Ozone] results in increased oxidation of AK3 mRNA (PMID 32699268)
- [Air Pollutants results in increased abundance of [Acrolein co-treated with methacrylaldehyde co-treated with alpha-pinene co-treated with Ozone]] which results in increased oxidation of AK3 mRNA (PMID 32699268)
- [Acrolein co-treated with methacrylaldehyde co-treated with alpha-pinene co-treated with Ozone] results in increased oxidation of AKAP1 mRNA (PMID 32699268)
- [Air Pollutants results in increased abundance of [Acrolein co-treated with methacrylaldehyde co-treated with alpha-pinene co-treated with Ozone]] which results in increased oxidation of AKAP1 mRNA (PMID 32699268)
- [Acrolein co-treated with methacrylaldehyde co-treated with alpha-pinene co-treated with Ozone] results in increased oxidation of AKAP13 mRNA (PMID 32699268)
- [Air Pollutants results in increased abundance of [Acrolein co-treated with methacrylaldehyde co-treated with alpha-pinene co-treated with Ozone]] which results in increased oxidation of AKAP13 mRNA (PMID 32699268)
- [Acrolein co-treated with methacrylaldehyde co-treated with alpha-pinene co-treated with Ozone] results in increased expression of AKAP8L mRNA (PMID 32699268)
- [Air Pollutants results in increased abundance of [Acrolein co-treated with methacrylaldehyde co-treated with alpha-pinene co-treated with Ozone]] which results in increased expression of AKAP8L mRNA (PMID 32699268)
- [Acrolein co-treated with methacrylaldehyde co-treated with alpha-pinene co-treated with Ozone] results in decreased expression of AKIP1 mRNA (PMID 32699268)
- [Air Pollutants results in increased abundance of [Acrolein co-treated with methacrylaldehyde co-treated with alpha-pinene co-treated with Ozone]] which results in decreased expression of AKIP1 mRNA (PMID 32699268)
- [Acrolein co-treated with methacrylaldehyde co-treated with alpha-pinene co-treated with Ozone] results in increased expression of AKIRIN1 mRNA (PMID 32699268)
- [Air Pollutants results in increased abundance of [Acrolein co-treated with methacrylaldehyde co-treated with alpha-pinene co-treated with Ozone]] which results in increased expression of AKIRIN1 mRNA (PMID 32699268)
- [Acrolein co-treated with methacrylaldehyde co-treated with alpha-pinene co-treated with Ozone] results in increased oxidation of AKR1C3 mRNA (PMID 32699268)
- [Air Pollutants results in increased abundance of [Acrolein co-treated with methacrylaldehyde co-treated with alpha-pinene co-treated with Ozone]] which results in increased oxidation of AKR1C3 mRNA (PMID 32699268)
- [Acrolein co-treated with methacrylaldehyde co-treated with alpha-pinene co-treated with Ozone] results in increased oxidation of AKR7A2 mRNA (PMID 32699268)
- [Air Pollutants results in increased abundance of [Acrolein co-treated with methacrylaldehyde co-treated with alpha-pinene co-treated with Ozone]] which results in increased oxidation of AKR7A2 mRNA (PMID 32699268)
- [Acrolein co-treated with methacrylaldehyde co-treated with alpha-pinene co-treated with Ozone] affects the expression of AKT2 mRNA (PMID 32699268)
- [Air Pollutants results in increased abundance of [Acrolein co-treated with methacrylaldehyde co-treated with alpha-pinene co-treated with Ozone]] which affects the expression of AKT2 mRNA (PMID 32699268)
- [Acrolein co-treated with methacrylaldehyde co-treated with alpha-pinene co-treated with Ozone] results in increased oxidation of ALDH16A1 mRNA (PMID 32699268)
- [Air Pollutants results in increased abundance of [Acrolein co-treated with methacrylaldehyde co-treated with alpha-pinene co-treated with Ozone]] which results in increased oxidation of ALDH16A1 mRNA (PMID 32699268)
- [Acrolein co-treated with methacrylaldehyde co-treated with alpha-pinene co-treated with Ozone] results in increased oxidation of ALDH1A3 mRNA (PMID 32699268)
- [Air Pollutants results in increased abundance of [Acrolein co-treated with methacrylaldehyde co-treated with alpha-pinene co-treated with Ozone]] which results in increased oxidation of ALDH1A3 mRNA (PMID 32699268)
- [Acrolein co-treated with methacrylaldehyde co-treated with alpha-pinene co-treated with Ozone] results in decreased expression of and results in increased oxidation of ALDH1L1 mRNA (PMID 32699268)
- [Air Pollutants results in increased abundance of [Acrolein co-treated with methacrylaldehyde co-treated with alpha-pinene co-treated with Ozone]] which results in decreased expression of and results in increased oxidation of ALDH1L1 mRNA (PMID 32699268)
- [Acrolein co-treated with methacrylaldehyde co-treated with alpha-pinene co-treated with Ozone] affects the expression of and affects the oxidation of ALDH3A2 mRNA (PMID 32699268)
- [Air Pollutants results in increased abundance of [Acrolein co-treated with methacrylaldehyde co-treated with alpha-pinene co-treated with Ozone]] which affects the expression of and affects the oxidation of ALDH3A2 mRNA (PMID 32699268)
- [Acrolein co-treated with methacrylaldehyde co-treated with alpha-pinene co-treated with Ozone] results in decreased expression of ALDH3B1 mRNA (PMID 32699268)
- [Air Pollutants results in increased abundance of [Acrolein co-treated with methacrylaldehyde co-treated with alpha-pinene co-treated with Ozone]] which results in decreased expression of ALDH3B1 mRNA (PMID 32699268)
- [Acrolein co-treated with methacrylaldehyde co-treated with alpha-pinene co-treated with Ozone] results in increased expression of and results in increased oxidation of ALDH7A1 mRNA (PMID 32699268)
- [Air Pollutants results in increased abundance of [Acrolein co-treated with methacrylaldehyde co-treated with alpha-pinene co-treated with Ozone]] which results in increased expression of and results in increased oxidation of ALDH7A1 mRNA (PMID 32699268)
- [Acrolein co-treated with methacrylaldehyde co-treated with alpha-pinene co-treated with Ozone] affects the expression of ALG13 mRNA (PMID 32699268)
- [Air Pollutants results in increased abundance of [Acrolein co-treated with methacrylaldehyde co-treated with alpha-pinene co-treated with Ozone]] which affects the expression of ALG13 mRNA (PMID 32699268)
- [Acrolein co-treated with methacrylaldehyde co-treated with alpha-pinene co-treated with Ozone] results in increased oxidation of ALKBH8 mRNA (PMID 32699268)
- [Air Pollutants results in increased abundance of [Acrolein co-treated with methacrylaldehyde co-treated with alpha-pinene co-treated with Ozone]] which results in increased oxidation of ALKBH8 mRNA (PMID 32699268)
- [Acrolein co-treated with methacrylaldehyde co-treated with alpha-pinene co-treated with Ozone] results in decreased expression of ALPK1 mRNA (PMID 32699268)
- [Air Pollutants results in increased abundance of [Acrolein co-treated with methacrylaldehyde co-treated with alpha-pinene co-treated with Ozone]] which results in decreased expression of ALPK1 mRNA (PMID 32699268)
- [Acrolein co-treated with methacrylaldehyde co-treated with alpha-pinene co-treated with Ozone] results in decreased expression of AMD1 mRNA (PMID 32699268)
- [Air Pollutants results in increased abundance of [Acrolein co-treated with methacrylaldehyde co-treated with alpha-pinene co-treated with Ozone]] which results in decreased expression of AMD1 mRNA (PMID 32699268)
- [Acrolein co-treated with methacrylaldehyde co-treated with alpha-pinene co-treated with Ozone] results in increased oxidation of AMDHD2 mRNA (PMID 32699268)
- [Air Pollutants results in increased abundance of [Acrolein co-treated with methacrylaldehyde co-treated with alpha-pinene co-treated with Ozone]] which results in increased oxidation of AMDHD2 mRNA (PMID 32699268)
- [Acrolein co-treated with methacrylaldehyde co-treated with alpha-pinene co-treated with Ozone] results in increased oxidation of AMFR mRNA (PMID 32699268)
- [Air Pollutants results in increased abundance of [Acrolein co-treated with methacrylaldehyde co-treated with alpha-pinene co-treated with Ozone]] which results in increased oxidation of AMFR mRNA (PMID 32699268)
- [Acrolein co-treated with methacrylaldehyde co-treated with alpha-pinene co-treated with Ozone] results in increased oxidation of AMMECR1L mRNA (PMID 32699268)
- [Air Pollutants results in increased abundance of [Acrolein co-treated with methacrylaldehyde co-treated with alpha-pinene co-treated with Ozone]] which results in increased oxidation of AMMECR1L mRNA (PMID 32699268)
- [Acrolein co-treated with methacrylaldehyde co-treated with alpha-pinene co-treated with Ozone] results in increased expression of AMOTL2 mRNA (PMID 32699268)
- [Air Pollutants results in increased abundance of [Acrolein co-treated with methacrylaldehyde co-treated with alpha-pinene co-treated with Ozone]] which results in increased expression of AMOTL2 mRNA (PMID 32699268)
- [Acrolein co-treated with methacrylaldehyde co-treated with alpha-pinene co-treated with Ozone] results in decreased expression of AMPD2 mRNA (PMID 32699268)
- [Air Pollutants results in increased abundance of [Acrolein co-treated with methacrylaldehyde co-treated with alpha-pinene co-treated with Ozone]] which results in decreased expression of AMPD2 mRNA (PMID 32699268)
- [Acrolein co-treated with methacrylaldehyde co-treated with alpha-pinene co-treated with Ozone] results in increased oxidation of AMZ2 mRNA (PMID 32699268)
- [Air Pollutants results in increased abundance of [Acrolein co-treated with methacrylaldehyde co-treated with alpha-pinene co-treated with Ozone]] which results in increased oxidation of AMZ2 mRNA (PMID 32699268)
- [Acrolein co-treated with methacrylaldehyde co-treated with alpha-pinene co-treated with Ozone] results in increased expression of ANAPC11 mRNA (PMID 32699268)
- [Air Pollutants results in increased abundance of [Acrolein co-treated with methacrylaldehyde co-treated with alpha-pinene co-treated with Ozone]] which results in increased expression of ANAPC11 mRNA (PMID 32699268)
- [Acrolein co-treated with methacrylaldehyde co-treated with alpha-pinene co-treated with Ozone] results in increased oxidation of ANGPTL4 mRNA (PMID 32699268)
- [Air Pollutants results in increased abundance of [Acrolein co-treated with methacrylaldehyde co-treated with alpha-pinene co-treated with Ozone]] which results in increased oxidation of ANGPTL4 mRNA (PMID 32699268)
- [Acrolein co-treated with methacrylaldehyde co-treated with alpha-pinene co-treated with Ozone] results in increased oxidation of ANKFY1 mRNA (PMID 32699268)
- [Air Pollutants results in increased abundance of [Acrolein co-treated with methacrylaldehyde co-treated with alpha-pinene co-treated with Ozone]] which results in increased oxidation of ANKFY1 mRNA (PMID 32699268)
- [Acrolein co-treated with methacrylaldehyde co-treated with alpha-pinene co-treated with Ozone] results in increased oxidation of ANKHD1 mRNA (PMID 32699268)
